OptFlux repository model iVS941: Methionine and cysteine metabolism
Organism: Methanosarcina acetivorans C2A
1 reaction and 1 gene.
The model file names no subsystems; reactions are grouped by the subsystem or pathway that their identifiers have in BiGG, VMH, KEGG or MetaCyc, so a group may be only a fragment of its pathway.

1. adenosylhomocysteinase (AHC)
   S Adenosyl L homocysteine + H2O ⇌ Adenosine + L Homocysteine  (cytosol)
   Genes: MA_RS06620 [MA1275]